# kudzusaponin SA1
KEGG glycan G00460
Also called: soyasaponin III; (Gal)1 (GlcA)1

Properties:
* Mass: 356.3
* Composition: (Gal)1 (GlcA)1

Cross-references:
* CCSD
* :
* 988
* 998
* 1273
* 1498
* 12136
* 26563
* 26570
* 26573
* 26942
* 26946
* 27869
* 28638
* 28645
* 38954
* 42561
* 43776
* 48362
* GlyTouCan:
* G18947VL
* JCGGDB:
* JCGG-STR008086
